Chang2011_MetabolicNetworkReconstruction_ChlamydomonasReinhardtii (BioModels MODEL1106200000): Linoleic acid metabolism
Organism: Chlamydomonas reinhardtii
4 reactions and 2 genes.

1. linoleate 13-lipoxygenase (LLOX13), EC 1.13.11.12, 1.13.11.33
   linoleic acid (all cis C18:2) n-6 + O2 -> (9Z,11E)-(13S)-13-Hydroperoxyoctadeca-9,11-dienoic acid  (cytosol)
   Genes: CRv4_Au5.s12.g3316.t1

2. 13-HPODE dehydratase (13HPODEDH)
   (9Z,11E)-(13S)-13-Hydroperoxyoctadeca-9,11-dienoic acid + 2 H+ -> (9Z,11E)-(13S)-13-Hydroxyoctadeca-9,11-dienoic acid + H2O  (cytosol)

3. 13-HODE:NAD oxidoreductase (13HODEOR), EC 1.1.1.-
   (9Z,11E)-(13S)-13-Hydroxyoctadeca-9,11-dienoic acid + NAD+ -> (9Z,11E)-13-Oxooctadeca-9,11-dienoic acid + H+ + NADH  (cytosol)

4. linoleoyl-CoA delta6-desaturase (LNLCCOADS)
   H+ + linoleic acid (all cis C18:2) n-6 + NADH + O2 -> 2 H2O + gamma-linolenic acid + NAD+  (cytosol)
   Genes: CRv4_Au5.s1.g1719.t1

Genes: CRv4_Au5.s12.g3316.t1, CRv4_Au5.s1.g1719.t1